Organism: Homo sapiens

Regulation collected from pathway and interaction resources:
1. STK4 (Serine/threonine-protein kinase 4) activates [this gene product] [DIP, HINT, HPRD, IntAct, Lit-BM-17, PhosphoPoint, SPIKE, Wang; PMID 17517604, 15109305, 20562859, 20920251, 24366813, 25004971, 35271311, 11864565, 16892067, 23455922, 24255178, 16713569]
2. HRAS (GTPase HRas) activates [this gene product] [BioGRID, DIP, HINT, HPRD, KEGG, Lit-BM-17, SPIKE; PMID 9488663, 24441586, 18596699, 24722188, 17145710]
3. RAP1A (Ras-related protein Rap-1A) activates [this gene product] [IntAct, KEGG, SPIKE, Wang; PMID 12845325, 15569673, 17145710]
4. MRAS (Ras-related protein M-Ras) activates [this gene product] [HPRD, KEGG, SPIKE; PMID 11857081, 16713569]
5. RRAS (Ras-related protein R-Ras) activates [this gene product] [HPRD, KEGG, SPIKE; PMID 11857081, 16713569]
6. RRAS2 (Ras-related protein R-Ras2) activates [this gene product] [HPRD, KEGG, SPIKE; PMID 11857081, 16713569]
7. NRAS (GTPase NRas) activates [this gene product] [HPRD, KEGG; PMID 9488663]
8. TERF2IP (Telomeric repeat-binding factor 2-interacting protein 1) activates [this gene product] [HPRD, KEGG; PMID 12845325]
9. Signalling regulators without a cited paper, each activates [this gene product]: RAPGEF3, RAPGEF4 [Wang]
10. AR (Androgen receptor) regulates transcription of [this gene product] [HTRIdb; PMID 20610535]
11. FOXP3 (Forkhead box protein P3) regulates transcription of [this gene product] [HTRIdb; PMID 20554955]
12. Binding partners, no direction known: BTRC [HINT, IntAct; PMID 26871637, 25416956, 31515488]; MAP1LC3A [SPIKE; PMID 20562859]; MAP1LC3B [SPIKE; PMID 20562859]; RAP1B [HPRD, SPIKE, Wang; PMID 9488663, 16713569]; RAP2A [HPRD, Lit-BM-17, SPIKE; PMID 11857081, 16713569]; [this gene product] [DIP, HINT, HPRD; PMID 17517604, 11857081, 20562859]; SMAD4 [HINT, IntAct; PMID 25502805, 25416956, 31515488, 35512704]; STK3 [DIP, HINT, IntAct, Lit-BM-17, SPIKE; PMID 23972470, 20562859, 20920251, 24255178, 24366813, 32707033, 21988832, 16892067, 23455922, 17145710]; UBQLN1 [HPRD, HuRI, SPIKE; PMID 16713569]

Intercellular roles and location: intracellular

Target: RASSF5
Identifier: Q8WWW0
Protein name: Ras association domain-containing protein 5